Pathway figure: Mitochondria are a platform for pattern recognition receptors (PRRs) signal transduction and regulation
Paper: Mitochondria: An Organelle of Bacterial Origin Controlling Inflammation. Alain Meyer, et al. Front Immunol. 2018;9:536. PMC5916961, Figure 1
Automatic matches of the figure's words to Homo sapiens gene names (unchecked): TLR1, TLR2, TLR4, IL1B, TRAF6, ECSIT, TLR7, TANK, MAVS, IRF3, IRF7, NLRP3

Caption: Mitochondria are a platform for pattern recognition receptors (PRRs) signal transduction and regulation. In intact cells, intracellular signaling pathways of several critical PRRs physically interact with mitochondria to act as a modulator. RIG-I-like receptors (RLRs) (retinoic acid- inducible gene I and melanoma differentiation-associated protein 5 MDA5) signals are dependent of MAVS, the activation of which (oligomerization) is enhanced by mtROS and mitochondrial fusion [regulated by mitofusin (MFN) 1 and MFN2]. NLRP3-inflammasome assembly also interacts with MAVS for proper activation. Moreover, mtROS and several mtDAMPs activate the NLRP3-inflammasome (see Figure ). Toll-like receptor (TLR) 1, TLR2, and TLR4 ligation leads to the enrichment of TRAF6 and Evolutionarily Conserved Signaling Intermediate In Toll Pathway (ECSIT) (a complex I–assembly factor) at the mitochondrial periphery and subsequent recruitment of mitochondria to macrophage phagosomes were they produce mtROS. TLR7 signaling involves the mitochondrial protein membrane-associated ring-CH-type finger 5 (MARCH5), which catalyzes the polyubiquitination and degradation of TANK a repressor of TLR7 signaling pathway.
